Equation: thiosulfate(out) + ATP + H2O = thiosulfate(in) + ADP + phosphate + H(+)
Left side:
- thiosulfate [trioxidosulfanidosulfate(1−)] (outside): CHEBI:33542; formula HO3S2, charge -1; SMILES O=S(=O)([O-])S
- ATP [ATP(4−)]: CHEBI:30616; formula C10H12N5O13P3, charge -4; SMILES Nc1ncnc2c1ncn2[C@@H]1O[C@H](COP(=O)([O-])OP(=O)([O-])OP(=O)([O-])[O-])[C@@H](O)[C@H]1O
- H2O [water]: CHEBI:15377; formula H2O, charge 0; SMILES O
Right side:
- thiosulfate [trioxidosulfanidosulfate(1−)] (inside): CHEBI:33542; formula HO3S2, charge -1; SMILES O=S(=O)([O-])S
- ADP [ADP(3−)]: CHEBI:456216; formula C10H12N5O10P2, charge -3; SMILES Nc1ncnc2c1ncn2[C@@H]1O[C@H](COP(=O)([O-])OP(=O)([O-])[O-])[C@@H](O)[C@H]1O
- phosphate [hydrogenphosphate]: CHEBI:43474; formula HO4P, charge -2; SMILES O=P([O-])([O-])O
- H(+) [hydron]: CHEBI:15378; formula H, charge 1; SMILES [H+]
Reaction SMILES (left to right): [H]SS(=O)(=O)[O-].NC1=NC=NC2=C1N=CN2[C@@H]1O[C@H](COP(=O)([O-])OP(=O)([O-])OP(=O)([O-])[O-])[C@@H](O)[C@H]1O.[H]O[H]>>[H]SS(=O)(=O)[O-].NC1=NC=NC2=C1N=CN2[C@@H]1O[C@H](COP(=O)([O-])OP(=O)([O-])[O-])[C@@H](O)[C@H]1O.O=P([O-])([O-])O.[H+]
Status: approved, transport across a membrane, chemically balanced.

Enzymes curated in Swiss-Prot (68 proteins, 64 organisms):
- Acinetobacter baylyi (strain ATCC 33305 / BD413 / ADP1): cysA (Q6F9A8; by sequence model)
- Agrobacterium fabrum (strain C58 / ATCC 33970) (Agrobacterium tumefaciens (strain C58)): cysA2 (Q8UA73; by sequence model); cysA1 (Q8UH62; by sequence model)
- Anthoceros angustus (Hornwort) (Anthoceros formosae): cysA (Q85A69; by sequence model)
- Bacillus cereus (strain ATCC 10987 / NRS 248): cysA (O31339; by sequence model)
- Bacillus cereus (strain ATCC 14579 / DSM 31 / CCUG 7414 / JCM 2152 / NBRC 15305 / NCIMB 9373 / NCTC 2599 / NRRL B-3711): cysA (Q81GU1; by sequence model)
- Bacillus subtilis (strain 168): skfE (O31427; curator inference)
- Bordetella bronchiseptica (strain ATCC BAA-588 / NCTC 13252 / RB50) (Alcaligenes bronchisepticus): cysA (Q7WGW1; by sequence model)
- Bordetella parapertussis (strain 12822 / ATCC BAA-587 / NCTC 13253): cysA (Q7W9U5; by sequence model)
- Bordetella pertussis (strain Tohama I / ATCC BAA-589 / NCTC 13251): cysA (Q7VZE5; by sequence model)
- Bradyrhizobium diazoefficiens (strain JCM 10833 / BCRC 13528 / IAM 13628 / NBRC 14792 / USDA 110): cysA (Q89UD2; by sequence model)
- Brucella melitensis biotype 1 (strain ATCC 23456 / CCUG 17765 / NCTC 10094 / 16M): cysA (P63353; by sequence model)
- Brucella suis biovar 1 (strain 1330): cysA (P63354; by sequence model)
- Burkholderia cepacia (Pseudomonas cepacia): cysA (Q93DX8; by sequence model)
- Burkholderia mallei (strain ATCC 23344): cysA (Q62K82; by sequence model)
- Burkholderia pseudomallei (strain K96243): cysA (Q63TY1; by sequence model)
- Caulobacter vibrioides (strain ATCC 19089 / CIP 103742 / CB 15) (Caulobacter crescentus): cysA (Q9A7X1; by sequence model)
- Chlorella vulgaris (Green alga): cysA (P56344; by sequence model)
- Chromobacterium violaceum (strain ATCC 12472 / DSM 30191 / JCM 1249 / CCUG 213 / NBRC 12614 / NCIMB 9131 / NCTC 9757 / MK): cysA2 (Q7NWX3; by sequence model); cysA1 (Q7NX01; by sequence model)
- Cucumis sativus (Cucumber): CYSA (Q9G4F5; curator inference)
- Escherichia coli (strain K12): cysA (P16676; by sequence model)
- Escherichia coli O157:H7: cysA (Q8XBJ8; by sequence model)
- Escherichia coli O6:H1 (strain CFT073 / ATCC 700928 / UPEC): cysA (Q8FFB3; by sequence model)
- Gloeobacter violaceus (strain ATCC 29082 / PCC 7421): cysA (Q7NIW1; by sequence model)
- Halalkalibacterium halodurans (strain ATCC BAA-125 / DSM 18197 / FERM 7344 / JCM 9153 / C-125) (Bacillus halodurans): cysA (Q9K876; by sequence model)
- Leptospira interrogans serogroup Icterohaemorrhagiae serovar Lai (strain 56601): cysA (Q8F6Z1; by sequence model)
- Leptospira interrogans serogroup Icterohaemorrhagiae serovar copenhageni (strain Fiocruz L1-130): cysA (Q72PE5; by sequence model)
- Mannheimia succiniciproducens (strain KCTC 0769BP / MBEL55E): cysA (Q65T42; by sequence model)
- Marchantia polymorpha (Common liverwort) (Marchantia aquatica): cysA (P10091; by sequence model)
- Mesorhizobium japonicum (strain LMG 29417 / CECT 9101 / MAFF 303099) (Mesorhizobium loti (strain MAFF 303099)): cysA (Q98K23; by sequence model)
- Mesostigma viride (Green alga): cysA (Q9MUN1; by sequence model)
- Methylococcus capsulatus (strain ATCC 33009 / NCIMB 11132 / Bath): cysA (Q609Q1; by sequence model)
- Mycobacterium bovis (strain ATCC BAA-935 / AF2122/97): cysA (P0A4W3; by sequence model)
- Mycobacterium tuberculosis (strain ATCC 25618 / H37Rv): cysA (P9WQM1; by sequence model)
- Mycobacterium tuberculosis (strain CDC 1551 / Oshkosh): cysA (P9WQM0; by sequence model)
- Mycolicibacterium paratuberculosis (strain ATCC BAA-968 / K-10) (Mycobacterium paratuberculosis): cysA (Q73XU8; by sequence model)
- Neisseria meningitidis serogroup A / serotype 4A (strain DSM 15465 / Z2491): cysA (Q9JUX4; by sequence model)
- Neisseria meningitidis serogroup B (strain ATCC BAA-335 / MC58): cysA (Q9JZW0; by sequence model)
- Nephroselmis olivacea (Green alga): cysA (Q9TKX3; by sequence model)
- Nitrosomonas europaea (strain ATCC 19718 / CIP 103999 / KCTC 2705 / NBRC 14298): cysA (Q82WT5; by sequence model)
- Nocardia farcinica (strain IFM 10152): cysA (Q5YZY9; by sequence model)
- Nostoc sp. (strain PCC 7120 / SAG 25.82 / UTEX 2576): cysA (Q8Z0H0; by sequence model)
- Pectobacterium atrosepticum (strain SCRI 1043 / ATCC BAA-672) (Erwinia carotovora subsp. atroseptica): cysA (Q6D201; by sequence model)
- Photorhabdus laumondii subsp. laumondii (strain DSM 15139 / CIP 105565 / TT01) (Photorhabdus luminescens subsp. laumondii): cysA (Q7N6Z2; by sequence model)
- Pseudomonas aeruginosa (strain ATCC 15692 / DSM 22644 / CIP 104116 / JCM 14847 / LMG 12228 / 1C / PRS 101 / PAO1): cysA (Q9I6L0; by sequence model)
- Pseudomonas putida (strain ATCC 47054 / DSM 6125 / CFBP 8728 / NCIMB 11950 / KT2440): cysA (Q88CL2; by sequence model)
- Pseudomonas syringae pv. tomato (strain ATCC BAA-871 / DC3000): cysA (Q88AS5; by sequence model)
- Ralstonia nicotianae (strain ATCC BAA-1114 / GMI1000) (Ralstonia solanacearum): cysA (Q8XZP8; by sequence model)
- Rhizobium meliloti (strain 1021) (Ensifer meliloti) (Sinorhizobium meliloti): cysA2 (Q92VJ2; by sequence model); cysA1 (Q92XW1; by sequence model)
- Rhodopseudomonas palustris (strain ATCC BAA-98 / CGA009): cysA (Q6NBT1; by sequence model)
- Salmonella typhi: cysA (Q8Z4V6; by sequence model)
- Salmonella typhimurium (strain LT2 / SGSC1412 / ATCC 700720): cysA (P40860; by sequence model)
- Shewanella oneidensis (strain ATCC 700550 / JCM 31522 / CIP 106686 / LMG 19005 / NCIMB 14063 / MR-1): cysA2 (Q8E8K8; by sequence model); cysA1 (Q8EBC3; by sequence model)
- Shigella flexneri: cysA (Q7UC29; by sequence model)
- Synechococcus elongatus (strain ATCC 33912 / PCC 7942 / FACHB-805) (Anacystis nidulans R2): cysA (P14788; by sequence model)
- Synechocystis sp. (strain ATCC 27184 / PCC 6803 / Kazusa): cysA (P74548; by sequence model)
- Thermosynechococcus vestitus (strain NIES-2133 / IAM M-273 / BP-1): cysA (Q8DIA0; by sequence model)
- Vibrio cholerae serotype O1 (strain ATCC 39315 / El Tor Inaba N16961): cysA (Q9KUI0; by sequence model)
- Vibrio vulnificus (strain CMCP6): cysA (Q8D653; by sequence model)
- Xanthomonas campestris pv. campestris (strain ATCC 33913 / DSM 3586 / NCPPB 528 / LMG 568 / P 25): cysA (Q8PC11; by sequence model)
- Xanthomonas citri pv. citri (strain 306): cysA (Q8PNN4; by sequence model)
- Xylella fastidiosa (strain 9a5c): cysA (Q9PDN2; by sequence model)
- Xylella fastidiosa (strain Temecula1 / ATCC 700964): cysA (Q87DT9; by sequence model)
- Yersinia pestis: cysA (Q8D0W8; by sequence model)
- Yersinia pseudotuberculosis serotype I (strain IP32953): cysA (Q668K6; by sequence model)

Literature: PMID:7608089

Enzyme classification: EC 7.3.2.3, ABC-type sulfate transporter
Gene Ontology function: GO:0102025 ABC-type thiosulfate transporter activity
Cross-references: EcoCyc ABC-7-RXN; MetaCyc ABC-7-RXN
Rhea entry RHEA:29871.
